A biochemical reaction

[Equation]
(1S,4R)-1-Hydroxy-2-oxolimonene + NADPH + Oxygen + H+ <=> (4R)-7-Hydroxy-4-isopropenyl-7-methyl-2-oxo-oxepanone + NADP+ + H2O

[Compounds]
H2O (C00001, H2O)
NADPH (C00005, C21H30N7O17P3)
NADP+ (C00006, C21H29N7O17P3)
Oxygen (C00007, O2)
H+ (C00080, H)
(1S,4R)-1-Hydroxy-2-oxolimonene (C11937, C10H16O2)
(4R)-7-Hydroxy-4-isopropenyl-7-methyl-2-oxo-oxepanone (C19079, C10H16O3)

[Substrate-product pairs]
NADPH / NADP+ (RC00001)
(1S,4R)-1-Hydroxy-2-oxolimonene / (4R)-7-Hydroxy-4-isopropenyl-7-methyl-2-oxo-oxepanone (RC02520)

[Pathways]
Limonene degradation (map00903)
Microbial metabolism in diverse environments (map01120)

Name of this reaction: (1S,4R)-1-hydroxymenth-8-en-2-one,NADPH:oxygen oxidoreductase
KEGG reaction R06400

[Enzymes]
monocyclic monoterpene ketone monooxygenase (EC 1.14.13.105)

[Comment]
subsequently R09392

[Cross-references]
RHEA: 53411
